Relations of Homo sapiens RIC8B in Comparative Toxicogenomics Database, through Pathway Commons
Pathway Commons computed the links between genes from records about chemicals. Many just mean that two genes share a chemical or a treatment in the cited papers.

RIC8B is affected by CGP 52608 [PMID 28238834]; FR900359 [PMID 37730182]; N(alpha)-methyl-L-tryptophan [PMID 31054353]; Resveratrol [PMID 23557933]; Zinc deficiency [PMID 18593933]; acrolein [PMID 32699268]; aflatoxin B1 [PMID 27153756]; alpha-pinene [PMID 32699268]; benzo[a]pyrene [PMID 27901495]; benzo[e]pyrene [PMID 30157460]; bisphenol A [PMID 31601247]; butanal [PMID 26079696]; crocidolite asbestos [PMID 29523930]; folic acid [PMID 21867686]; leflunomide [PMID 28988120]; methapyrilene [PMID 30157460]; methylmercury chloride [PMID 23458150, 28001369]; ozone [PMID 32699268]; paracetamol [PMID 26690555]; rifampicin [PMID 24552687]; sunitinib [PMID 31533062]; temozolomide [PMID 31758290]; titanium dioxide [PMID 34973136]; trichostatin A [PMID 24935251]; urethane [PMID 28818685].
RIC8B is affected by valproic acid [PMID 25979313, 28001369, 29154799]; volatile organic compound [PMID 32699268].
RIC8B is in a complex with RORA.